TAC3: pathway-derived functional interactions
Reactome functional interaction network. Organism: Homo sapiens.

TAC3 is acted on by [catalysis, shared input] CYSLTR1, CYSLTR2.
TAC3 is acted on by [expression control] ESR1.
TAC3 is functionally linked, without direction, to [same complex, shared input] GNA11, GNA14, GNA15, GNAQ, GNB1, GNG2, TACR3.